Ortholog: coiled-coil domain-containing protein 189
KEGG ortholog K25547
Symbol: CCDC189

[Genes in model organisms]
Homo sapiens (human): CFAP119
Rattus norvegicus (rat): Cfap119
